inosine(in) + H(+)(in) = inosine(out) + H(+)(out)
Rhea reaction RHEA:29963

Left side:
- inosine (inside): CHEBI:17596; formula C10H12N4O5, charge 0; SMILES OC[C@H]1O[C@@H](n2cnc3c(O)ncnc32)[C@H](O)[C@@H]1O
- H(+) [hydron] (inside): CHEBI:15378; formula H, charge 1; SMILES [H+]
Right side:
- inosine (outside): CHEBI:17596; formula C10H12N4O5, charge 0; SMILES OC[C@H]1O[C@@H](n2cnc3c(O)ncnc32)[C@H](O)[C@@H]1O
- H(+) [hydron] (outside): CHEBI:15378; formula H, charge 1; SMILES [H+]
Reaction SMILES (left to right): OC[C@H]1O[C@@H](N2C=NC3=C(O)N=CN=C32)[C@H](O)[C@@H]1O.[H+]>>OC[C@H]1O[C@@H](N2C=NC3=C(O)N=CN=C32)[C@H](O)[C@@H]1O.[H+]
Status: approved, transport across a membrane, chemically balanced.
Cross-references: EcoCyc TRANS-RXN-108G; MetaCyc TRANS-RXN-108G

Enzymes curated in Swiss-Prot (2 proteins, 2 organisms):
- Escherichia coli (strain K12): nupG, Nucleoside permease NupG (P0AFF4; experimental; PMID:15513740)
- Leishmania donovani: NT2, Nucleoside transporter 2 (Q9NBV4; experimental; PMID:10783393, PMID:12807872, PMID:12835315, PMID:15501825, PMID:16464630)
